Organism: Homo sapiens
Source: DisGeNet, disease

Members (3):
1. AR, SMN1, TRPV4

Category: Bulbospinal Neuronopathy